UDP-N-acetyl-alpha-D-glucosamine biosynthesis in Escherichia coli O157:H7 (strain EC4115 / EHEC)

Class: Nucleotide-sugar biosynthesis

Sub-pathway: N-acetyl-alpha-D-glucosamine 1-phosphate from alpha-D-glucosamine 6-phosphate (route II)
Step 2 of 2: Bifunctional protein GlmU, gene glmU (ECH74115_5166), UniProt B5YXD4, EC 2.7.7.23, 2.3.1.157
  alpha-D-glucosamine 1-phosphate + acetyl-CoA = N-acetyl-alpha-D-glucosamine 1-phosphate + CoA + H(+) [RHEA:13725]
  N-acetyl-alpha-D-glucosamine 1-phosphate + UTP + H(+) = UDP-N-acetyl-alpha-D-glucosamine + diphosphate [RHEA:13509]
  Cofactors: Mg(2+)
  Location: Cytoplasm
  Evidence for the pathway: by sequence model

Sub-pathway: UDP-N-acetyl-alpha-D-glucosamine from N-acetyl-alpha-D-glucosamine 1-phosphate
Step 1 of 1: Bifunctional protein GlmU, gene glmU (ECH74115_5166), UniProt B5YXD4, EC 2.7.7.23, 2.3.1.157
  alpha-D-glucosamine 1-phosphate + acetyl-CoA = N-acetyl-alpha-D-glucosamine 1-phosphate + CoA + H(+) [RHEA:13725]
  N-acetyl-alpha-D-glucosamine 1-phosphate + UTP + H(+) = UDP-N-acetyl-alpha-D-glucosamine + diphosphate [RHEA:13509]
  Cofactors: Mg(2+)
  Location: Cytoplasm
  Function: Catalyzes the last two sequential reactions in the de novo biosynthetic pathway for UDP-N-acetylglucosamine (UDP-GlcNAc). The C-terminal domain catalyzes the transfer of acetyl group from acetyl coenzyme A to glucosamine-1-phosphate (GlcN-1-P) to produce N-acetylglucosamine-1-phosphate (GlcNAc-1-P), which is converted into UDP-GlcNAc by the transfer of uridine 5-monophosphate (from uridine 5-triphosphate), a reaction catalyzed by the N-terminal domain.
  Evidence for the pathway: by sequence model
